SLC7A6 (Homo sapiens): relations recorded in Recon X
These relations were computed from reaction records, so a cited paper may support only one of the underlying steps.

SLC7A6 catalyses a step that follows the step catalysed by AACS [PMID 12623130, 12739169]; ABCA1 [PMID 200, 10574970, 11546643, 14770309, 14770310, 18195088]; ACE2 [PMID 10969042, 11384769, 11546643, 11815627, 14770309, 14770310 and 1 more]; ACY1 [PMID 2006156, 9518469, 14770309, 14770310]; ACY3 [PMID 8252036, 10837925, 14770309, 14770310]; ALDH1A3 [PMID 6884990, 12810727, 14770309, 14770310]; ALDH3A1 [PMID 6884990, 12810727, 14770309, 14770310]; ALDH3B1 [PMID 6884990, 12810727, 14770309, 14770310]; ALDH3B2 [PMID 6884990, 12810727, 14770309, 14770310]; AMT [PMID 6137189, 14770309, 14770310]; ANPEP [PMID 6126478, 12675513, 14770309, 14770310]; APRT [PMID 6014, 20958, 4383524, 4391087, 7107625, 7107626 and 4 more]; ARG1 [PMID 1008818, 14770309, 14770310]; ASL [PMID 2263616, 3463959, 6784763, 9256435, 9878049, 10903140 and 6 more]; ASNS [PMID 2564390, 2886907, 14770309, 14770310]; ATG9B [PMID 14770309, 14770310, 18042542]; ATP1A1 [PMID 2430951, 2477373, 2559024, 2838329, 8798450, 8833915 and 16 more]; ATP1A2 [PMID 2430951, 2477373, 2559024, 2838329, 8798450, 8833915 and 16 more]; ATP1A3 [PMID 2430951, 2477373, 2559024, 2838329, 8798450, 8833915 and 16 more]; ATP1A4 [PMID 2430951, 2477373, 2559024, 2838329, 8798450, 8833915 and 16 more]; ATP1B1 [PMID 2430951, 2477373, 2559024, 2838329, 8798450, 8833915 and 16 more]; ATP1B2 [PMID 2430951, 2477373, 2559024, 2838329, 8798450, 8833915 and 16 more]; ATP1B3 [PMID 2430951, 2477373, 2559024, 2838329, 8798450, 8833915 and 16 more]; ATP1B4 [PMID 8833915, 9159180, 10456317, 11546643, 14770309, 14770310 and 1 more]; BAAT [PMID 11980911, 14770309, 14770310].
SLC7A6 catalyses a step that follows the step catalysed by BCAT1 [PMID 6933702, 9165094, 14770309, 14770310]; BCKDHB [PMID 14770309, 14770310]; BHMT [PMID 9281325, 14770309, 14770310]; BHMT2 [PMID 9281325, 14770309, 14770310]; BTD [PMID 7509806, 8001986, 12459313, 14770309, 14770310, 15059618]; CAD [PMID 6469715, 10347152, 14770309, 14770310]; CLTRN [PMID 14770309, 14770310, 15632147, 18195088, 18400692, 19657969]; CNDP1 [PMID 4026801, 4919261, 6993048, 12473676, 14770309, 14770310 and 1 more]; CNDP2 [PMID 964683, 4074331, 4919261, 6993048, 12473676, 14770309 and 2 more]; CPA1 [PMID 1309362, 1800960, 11546643, 14770309, 14770310, 18195088]; CPA2 [PMID 1309362, 1800960, 11546643, 14770309, 14770310, 18195088]; CPA6 [PMID 1309362, 1800960, 11546643, 14770309, 14770310, 18195088]; CTH [PMID 10727430, 14770309, 14770310, 15189131]; CYB5D1 [PMID 12739169, 18831974]; CYB5R1 [PMID 7515853, 11125020, 14770309, 14770310]; CYB5R3 [PMID 7515853, 9878049, 10903140, 11125020, 14770309, 14770310 and 4 more]; DPEP1 [PMID 964683, 4074331, 14770309, 14770310]; ENPP1 [PMID 3741411, 6884990, 10884298, 12239217, 12543708, 14770309 and 2 more]; FAH [PMID 12739169]; FASN [PMID 911815, 1904693, 4424190, 6432599, 7690540, 7718542 and 27 more]; GATM [PMID 8547310, 11546643, 14770309, 14770310, 18195088]; GGCT [PMID 2570694, 14770309, 14770310]; GLUL [PMID 14770309, 14770310]; GOT1 [PMID 7113743, 14770309, 14770310, 15189131]; GPT [PMID 11863375, 12739169, 14770309, 14770310].
SLC7A6 catalyses a step that follows the step catalysed by GPT2 [PMID 11863375, 12739169, 14770309, 14770310]; HACD1 [PMID 8602861, 8661012, 10395894, 10721716, 11546643, 14770309 and 3 more]; HACD2 [PMID 8602861, 8661012, 10395894, 10721716, 11546643, 14770309 and 3 more]; HPRT1 [PMID 6014, 20958, 4383524, 4391087, 7107625, 7107626 and 4 more]; KYNU [PMID 9180257, 14770309, 14770310]; LAP3 [PMID 1908238, 1931152, 6126478, 12675513, 14770309, 14770310]; LDHA [PMID 2440048, 11377399, 12739169, 15240094]; LDHAL6A [PMID 2440048, 11377399, 12739169, 15240094]; LDHAL6B [PMID 2440048, 11377399, 12739169, 15240094]; LDHB [PMID 2440048, 11377399, 12739169, 15240094]; LDHD [PMID 11955284, 12127981, 12739169]; LGSN [PMID 14770309, 14770310]; ME1 [PMID 1993674, 12739169]; MPST [PMID 4828222, 12739169]; MTR [PMID 8968736, 9013615, 14770309, 14770310]; NME1 [PMID 1296212, 3003500, 4762917, 4797019, 4822504, 5059882 and 6 more]; NME1-NME2 [PMID 1296212, 3003500, 4762917, 4797019, 4822504, 5059882 and 6 more]; NME2 [PMID 1296212, 3003500, 4762917, 4797019, 4822504, 5059882 and 6 more]; NME3 [PMID 1296212, 3003500, 4762917, 4797019, 4822504, 5059882 and 6 more]; NME4 [PMID 1296212, 3003500, 4762917, 4797019, 4822504, 5059882 and 6 more]; NME5 [PMID 1296212, 3003500, 4762917, 4797019, 4822504, 5059882 and 6 more]; NME6 [PMID 1296212, 3003500, 4762917, 4797019, 4822504, 5059882 and 6 more]; NME7 [PMID 1296212, 3003500, 4762917, 4797019, 4822504, 5059882 and 6 more]; NOS3 [PMID 7545544, 7558036, 14770309, 14770310, 18042542]; NUDT12 [PMID 3741411, 6884990, 10884298, 12239217, 12543708, 14770309 and 2 more].
SLC7A6 catalyses a step that follows the step catalysed by OGDH [PMID 3298976, 4074362, 14770309, 14770310]; OGDHL [PMID 3298976, 4074362, 14770309, 14770310]; OXSM [PMID 911815, 1904693, 4424190, 6432599, 7690540, 7718542 and 27 more]; PAH [PMID 9450897, 10727395, 14770309, 14770310]; PEPD [PMID 2317925, 14580160, 14770309, 14770310, 15552267, 18340504]; PKLR [PMID 1296212, 3003500, 4762917, 4797019, 4822504, 5059882 and 6 more]; PKM [PMID 1296212, 3003500, 4762917, 4797019, 4822504, 5059882 and 6 more]; PLD2 [PMID 11182251, 14770309, 14770310]; PLPBP [PMID 14770309, 14770310]; PSPH [PMID 9188776, 9573387, 14770309, 14770310]; PTDSS1 [PMID 14770309, 14770310]; PTDSS2 [PMID 14770309, 14770310]; SHMT1 [PMID 627563, 8505317, 8611185, 9038835, 14770309, 14770310]; SLC12A1 [PMID 7629105, 8640224, 10617769, 11546643, 12657561, 12739168 and 3 more]; SLC13A1 [PMID 10811962, 11161786, 11546643, 14770309, 14770310, 18195088]; SLC13A2 [PMID 8946005, 8967342, 11546643, 12177002, 12445824, 14770309 and 2 more]; SLC13A3 [PMID 10099705, 10794676, 11546643, 14770309, 14770310, 18195088]; SLC13A4 [PMID 10535998, 11546643, 14770309, 14770310, 15607730, 18195088]; SLC13A5 [PMID 8946005, 8967342, 11546643, 12177002, 12445824, 14770309 and 2 more]; SLC15A3 [PMID 12905028, 14770309, 14770310, 16289537, 17681807]; SLC15A4 [PMID 12905028, 14770309, 14770310, 16289537, 17681807]; SLC16A10 [PMID 11546643, 11827462, 14624363, 14770309, 14770310, 15659399 and 1 more]; SLC16A3 [PMID 7835905, 8476015, 9425115, 9508842, 9649795, 9786900 and 4 more]; SLC16A7 [PMID 7835905, 8476015, 9425115, 9508842, 9649795, 9786900 and 5 more]; SLC17A1 [PMID 8815811, 11546643, 12750889, 12759754, 12811560, 14770309 and 2 more].
SLC7A6 catalyses a step that follows the step catalysed by SLC17A2 [PMID 8815811, 11546643, 12750889, 12759754, 12811560, 14770309 and 2 more]; SLC17A3 [PMID 8815811, 11546643, 12750889, 12759754, 12811560, 14770309 and 2 more]; SLC17A4 [PMID 8815811, 11546643, 12750889, 12759754, 12811560, 14770309 and 2 more]; SLC1A4 [PMID 11546643, 11824937, 14502423, 14530974, 14770309, 14770310 and 1 more]; SLC1A5 [PMID 11546643, 14530974, 14770309, 14770310, 18195088]; SLC20A1 [PMID 8815811, 11546643, 12750889, 12759754, 12811560, 14770309 and 2 more]; SLC22A5 [PMID 10747860, 10891391, 10930503, 11133652, 11325958, 12719981 and 2 more]; SLC23A1 [PMID 10471399, 10556483, 10556521, 10631088, 11546643, 14770309 and 3 more]; SLC24A2 [PMID 9478004, 10484410, 10662833, 11294880, 11546643, 12379639 and 4 more]; SLC24A3 [PMID 9478004, 10484410, 10662833, 11294880, 11546643, 12379639 and 4 more]; SLC25A11 [PMID 14598172, 14770309, 14770310]; SLC25A15 [PMID 11546643, 14598172, 14770309, 14770310, 18195088]; SLC25A19 [PMID 9829974, 11311135, 11742806, 14770309, 14770310, 15280038 and 1 more]; SLC25A2 [PMID 11546643, 14598172, 14770309, 14770310, 18195088]; SLC27A2 [PMID 10479480, 11546643, 12856180, 14770309, 14770310, 15522816 and 1 more]; SLC27A3 [PMID 9878842, 11546643, 12856180, 14770309, 14770310, 15522816 and 1 more]; SLC27A4 [PMID 9878842, 11546643, 12856180, 14770309, 14770310, 15522816 and 1 more]; SLC27A5 [PMID 10479480, 11546643, 12856180, 14770309, 14770310, 15522816 and 1 more]; SLC32A1 [PMID 12750892, 14770309, 14770310, 15383652]; SLC34A2 [PMID 8815811, 11546643, 12750889, 12759754, 12811560, 14770309 and 2 more]; SLC34A3 [PMID 8815811, 11546643, 12750889, 12759754, 12811560, 14770309 and 2 more]; SLC36A1 [PMID 11390972, 11546643, 11959859, 14770309, 14770310, 18195088]; SLC38A1 [PMID 1348489, 1376926, 7534987, 8954799, 10391915, 10747860 and 10 more]; SLC38A2 [PMID 1348489, 7534987, 8954799, 10747860, 10891391, 10930503 and 8 more]; SLC38A3 [PMID 10823827, 11546643, 12845534, 14770309, 14770310, 18195088].
SLC7A6 catalyses a step that follows the step catalysed by SLC38A4 [PMID 1348489, 1376926, 7534987, 8954799, 10391915, 10747860 and 12 more]; SLC38A5 [PMID 10823827, 11546643, 12845534, 14770309, 14770310, 18195088]; SLC3A1 [PMID 9878049, 10903140, 10958334, 11318953, 11546643, 14770309 and 3 more]; SLC3A2 [PMID 200, 1348489, 1376926, 7534987, 8954799, 10391915 and 16 more]; SLC43A1 [PMID 11546643, 12930836, 14624363, 14770309, 14770310, 15659399 and 1 more]; SLC43A2 [PMID 11546643, 11827462, 12930836, 14624363, 14770309, 14770310 and 2 more]; SLC4A10 [PMID 11546643, 14722772, 14770309, 14770310, 18195088]; SLC4A7 [PMID 9235899, 9651366, 9878049, 10347222, 10362779, 10545938 and 12 more]; SLC4A8 [PMID 11546643, 14722772, 14770309, 14770310, 18195088]; SLC5A1 [PMID 1372904, 2490366, 7537337, 7789985, 8063771, 8559252 and 12 more]; SLC5A10 [PMID 1372904, 1415574, 7537337, 7789985, 8282810, 11133510 and 7 more]; SLC5A11 [PMID 1372904, 7537337, 7789985, 11546643, 12039040, 12133831 and 5 more]; SLC5A12 [PMID 1372904, 1415574, 7537337, 7789985, 8282810, 11133510 and 7 more]; SLC5A2 [PMID 1372904, 1415574, 7537337, 7789985, 8282810, 11133510 and 7 more]; SLC5A3 [PMID 1372904, 1415574, 2490366, 7537337, 7789985, 8063771 and 18 more]; SLC5A5 [PMID 1372904, 2490366, 7537337, 7789985, 8063771, 8559252 and 12 more]; SLC5A7 [PMID 11027560, 11068039, 11546643, 12675135, 14770309, 14770310 and 1 more]; SLC5A9 [PMID 1372904, 1415574, 7537337, 7789985, 8282810, 11133510 and 8 more]; SLC6A1 [PMID 11546643, 12719981, 14770309, 14770310, 18195088]; SLC6A11 [PMID 11546643, 12719981, 14770309, 14770310, 18195088]; SLC6A12 [PMID 11546643, 12719981, 14770309, 14770310, 18195088]; SLC6A13 [PMID 11546643, 12719981, 14770309, 14770310, 18195088]; SLC6A14 [PMID 1348489, 1376926, 7534987, 8954799, 10391915, 10747860 and 14 more]; SLC6A2 [PMID 11546643, 12719981, 14770309, 14770310, 18195088]; SLC6A20 [PMID 14770309, 14770310, 15632147, 18195088, 18400692, 19657969].
SLC7A6 catalyses a step that follows the step catalysed by SLC6A3 [PMID 11546643, 12719981, 14770309, 14770310, 18195088]; SLC6A4 [PMID 11546643, 12719981, 14770309, 14770310, 18195088]; SLC6A5 [PMID 11546643, 12719981, 14770309, 14770310, 18195088]; SLC6A6 [PMID 11546643, 12719981, 14770309, 14770310, 18195088]; SLC6A7 [PMID 11546643, 12719981, 14770309, 14770310, 18195088]; SLC6A8 [PMID 11546643, 12719981, 14770309, 14770310, 18195088]; SLC7A1 [PMID 1348489, 1376926, 7534987, 8954799, 10391915, 10747860 and 14 more]; SLC7A10 [PMID 10734121, 10863037, 11546643, 14770309, 14770310, 18195088]; SLC7A2 [PMID 1348489, 1376926, 7534987, 8954799, 10391915, 10747860 and 12 more]; SLC7A3 [PMID 1348489, 1376926, 7534987, 8954799, 10391915, 10747860 and 12 more]; SLC7A5 [PMID 11546643, 12634921, 14770309, 14770310, 18195088, 19035290]; SLC7A7 [PMID 11546643, 14770309, 14770310, 18195088]; SLC7A8 [PMID 200, 10574970, 10734121, 10863037, 11546643, 14770309 and 2 more]; SLC7A9 [PMID 9878049, 10903140, 10958334, 11318953, 11546643, 12739169 and 4 more]; SLC8A2 [PMID 2484986, 11546643, 12406570, 14770309, 14770310, 18195088]; SLC9A1 [PMID 2536298, 2581505, 7631746, 7759094, 8199403, 8595899 and 7 more]; SLC9A2 [PMID 2536298, 2581505, 7631746, 7759094, 8199403, 8595899 and 7 more]; SLC9A3 [PMID 2536298, 2581505, 7631746, 7759094, 8199403, 8595899 and 7 more]; SLC9A4 [PMID 2536298, 2581505, 7631746, 7759094, 8199403, 8595899 and 7 more]; SUOX [PMID 7515853, 11125020, 11546643, 14770309, 14770310, 18195088]; THNSL1 [PMID 14770309, 14770310]; TMEM54 [PMID 12739169]; TMEM91 [PMID 14770309, 14770310]; TPP1 [PMID 3293467, 4778946, 6746633, 7171621, 14770309, 14770310]; TPSAB1 [PMID 1800960, 11546643, 14770309, 14770310, 18195088].
SLC7A6 catalyses a step that follows the step catalysed by TPSB2 [PMID 1800960, 11546643, 14770309, 14770310, 18195088]; TPSD1 [PMID 1800960, 11546643, 14770309, 14770310, 18195088]; UEVLD [PMID 2440048, 11377399, 12739169, 15240094].
SLC7A6 catalyses a step that precedes the step catalysed by AACS [PMID 12623130, 12739169]; ABCA1 [PMID 200, 10574970, 11546643, 14770309, 14770310, 18195088]; ACE2 [PMID 10969042, 11384769, 11546643, 11815627, 14770309, 14770310 and 1 more]; ACY1 [PMID 9518469, 11546643, 14770309, 14770310, 18195088]; ACY3 [PMID 8252036, 10837925, 14770309, 14770310]; ALDH1A3 [PMID 6884990, 12810727, 14770309, 14770310]; ALDH3A1 [PMID 6884990, 12810727, 14770309, 14770310]; ALDH3B1 [PMID 6884990, 12810727, 14770309, 14770310]; ALDH3B2 [PMID 6884990, 12810727, 14770309, 14770310]; APRT [PMID 6014, 20958, 4383524, 4391087, 7107625, 7107626 and 4 more]; ARG1 [PMID 1008818, 2241902, 2515788, 14770309, 14770310]; ASL [PMID 3463959, 11747432, 12408190, 14770309, 14770310]; ASNS [PMID 2564390, 2886907, 11546643, 14770309, 14770310, 18195088]; ATG9B [PMID 14770309, 14770310, 18042542]; ATP1A1 [PMID 2430951, 2477373, 2559024, 2838329, 8798450, 8833915 and 16 more]; ATP1A2 [PMID 2430951, 2477373, 2559024, 2838329, 8798450, 8833915 and 16 more]; ATP1A3 [PMID 2430951, 2477373, 2559024, 2838329, 8798450, 8833915 and 16 more]; ATP1A4 [PMID 2430951, 2477373, 2559024, 2838329, 8798450, 8833915 and 16 more]; ATP1B1 [PMID 2430951, 2477373, 2559024, 2838329, 8798450, 8833915 and 16 more]; ATP1B2 [PMID 2430951, 2477373, 2559024, 2838329, 8798450, 8833915 and 16 more]; ATP1B3 [PMID 2430951, 2477373, 2559024, 2838329, 8798450, 8833915 and 16 more]; ATP1B4 [PMID 8833915, 9159180, 10456317, 11546643, 14770309, 14770310 and 1 more]; BAAT [PMID 11980911, 14770309, 14770310]; BCAT1 [PMID 6933702, 9165094, 11546643, 14770309, 14770310, 18195088]; BCKDHB [PMID 14770309, 14770310].
SLC7A6 catalyses a step that precedes the step catalysed by CAD [PMID 19472, 6469715, 10347152, 11546643, 12739169, 14770309 and 2 more]; CDO1 [PMID 14514920, 14770309, 14770310]; CLTRN [PMID 14770309, 14770310, 15632147, 18195088, 18400692, 19657969]; CNDP1 [PMID 4919261, 6993048, 11546643, 12473676, 14770309, 14770310 and 2 more]; CNDP2 [PMID 964683, 4074331, 4919261, 6993048, 11546643, 12473676 and 4 more]; CPA1 [PMID 1309362, 1800960, 14770309, 14770310]; CPA2 [PMID 1309362, 1800960, 14770309, 14770310]; CPA6 [PMID 1309362, 1800960, 14770309, 14770310]; CTPS2 [PMID 10899599, 11546643, 14770309, 14770310, 16179339, 18195088]; CYB5R1 [PMID 7515853, 11125020, 14770309, 14770310]; CYB5R3 [PMID 7515853, 11125020, 14770309, 14770310]; DPEP1 [PMID 964683, 4074331, 11546643, 14770309, 14770310, 18195088]; ENPP1 [PMID 3741411, 6884990, 10884298, 12239217, 12543708, 14770309 and 2 more]; FAM227B [PMID 448355, 487087, 11546643, 14770309, 14770310, 18195088]; FASN [PMID 1904693, 4424190, 6432599, 7690540, 7718542, 9751058 and 23 more]; GALK1 [PMID 448355, 487087, 11546643, 14770309, 14770310, 18195088]; GATM [PMID 3800397, 8547310, 14770309, 14770310]; GCLC [PMID 14770309, 14770310]; GCLM [PMID 14770309, 14770310]; GFPT1 [PMID 1460020, 10198162, 11546643, 11842094, 14770309, 14770310 and 1 more]; GFPT2 [PMID 1460020, 10198162, 11546643, 11842094, 14770309, 14770310 and 1 more]; GGT1 [PMID 11546643, 14770309, 14770310, 15469854, 18195088]; GMPS [PMID 8089153, 11546643, 14770309, 14770310, 18195088]; GNMT [PMID 10843803, 11810299, 14770309, 14770310]; GOT1 [PMID 7113743, 11546643, 14770309, 14770310, 15189131, 18195088].
SLC7A6 catalyses a step that precedes the step catalysed by GPT [PMID 11546643, 11863375, 12739169, 14770309, 14770310, 18195088]; GPT2 [PMID 11546643, 11863375, 12739169, 14770309, 14770310, 18195088]; GSS [PMID 14770309, 14770310]; HAL [PMID 8530107, 11546643, 14770309, 14770310, 18195088]; HDC [PMID 11546643, 14466899, 14770309, 14770310, 18195088]; HPRT1 [PMID 6014, 20958, 4383524, 4391087, 7107625, 7107626 and 4 more]; LAP3 [PMID 1908238, 1931152, 11546643, 14770309, 14770310, 18195088]; LDHA [PMID 2440048, 11377399, 12739169, 15240094]; LDHAL6A [PMID 2440048, 11377399, 12739169, 15240094]; LDHAL6B [PMID 2440048, 11377399, 12739169, 15240094]; LDHB [PMID 2440048, 11377399, 12739169, 15240094]; LDHD [PMID 11955284, 12127981, 12739169]; MAT1A [PMID 11546643, 14770309, 14770310, 18195088]; MAT2A [PMID 11546643, 14770309, 14770310, 18195088]; MAT2B [PMID 11546643, 14770309, 14770310, 18195088]; NADSYN1 [PMID 11546643, 12547821, 14770309, 14770310, 18195088]; NME1 [PMID 1296212, 3003500, 4762917, 4797019, 4822504, 5059882 and 8 more]; NME1-NME2 [PMID 1296212, 3003500, 4762917, 4797019, 4822504, 5059882 and 8 more]; NME2 [PMID 1296212, 3003500, 4762917, 4797019, 4822504, 5059882 and 8 more]; NME3 [PMID 1296212, 3003500, 4762917, 4797019, 4822504, 5059882 and 8 more]; NME4 [PMID 1296212, 3003500, 4762917, 4797019, 4822504, 5059882 and 8 more]; NME5 [PMID 1296212, 3003500, 4762917, 4797019, 4822504, 5059882 and 8 more]; NME6 [PMID 1296212, 3003500, 4762917, 4797019, 4822504, 5059882 and 8 more]; NME7 [PMID 1296212, 3003500, 4762917, 4797019, 4822504, 5059882 and 8 more]; NOS3 [PMID 7515611, 7545544, 7558036, 14770309, 14770310, 18042542].
SLC7A6 catalyses a step that precedes the step catalysed by NUDT12 [PMID 3741411, 6884990, 10884298, 12239217, 12543708, 14770309 and 2 more]; ODC1 [PMID 2317811, 14770309, 14770310]; OGDH [PMID 3298976, 4074362, 11546643, 14770309, 14770310, 18195088]; OGDHL [PMID 3298976, 4074362, 11546643, 14770309, 14770310, 18195088]; OXSM [PMID 1904693, 4424190, 6432599, 7690540, 7718542, 9751058 and 23 more]; PAH [PMID 9450897, 10727395, 11546643, 14770309, 14770310, 18195088]; PEPD [PMID 2317925, 14580160, 14770309, 14770310, 15552267, 18340504]; PKLR [PMID 1296212, 3003500, 4762917, 4797019, 4822504, 5059882 and 8 more]; PKM [PMID 1296212, 3003500, 4762917, 4797019, 4822504, 5059882 and 8 more]; PLD2 [PMID 11182251, 14770309, 14770310]; PLPBP [PMID 11546643, 14770309, 14770310, 18195088]; PPAT [PMID 8106516, 8380692, 9108165, 11546643, 14770309, 14770310 and 1 more]; PPCS [PMID 14770309, 14770310]; PRODH2 [PMID 10192398, 11458019, 14770309, 14770310]; PTDSS1 [PMID 14770309, 14770310]; PTDSS2 [PMID 14770309, 14770310]; RPL36A [PMID 11923312, 12906824, 14770309, 14770310, 15893380]; SDS [PMID 2674117, 12361482, 14770309, 14770310]; SHMT1 [PMID 8505317, 8611185, 9038835, 14770309, 14770310]; SLC12A1 [PMID 7629105, 8640224, 10617769, 11546643, 12657561, 12739168 and 3 more]; SLC13A1 [PMID 10811962, 11161786, 11546643, 14770309, 14770310, 18195088]; SLC13A2 [PMID 8946005, 8967342, 11546643, 12177002, 12445824, 14770309 and 2 more]; SLC13A3 [PMID 10099705, 10794676, 11546643, 14770309, 14770310, 18195088]; SLC13A4 [PMID 10535998, 11546643, 14770309, 14770310, 15607730, 18195088]; SLC13A5 [PMID 8946005, 8967342, 11546643, 12177002, 12445824, 14770309 and 2 more].
SLC7A6 catalyses a step that precedes the step catalysed by SLC16A10 [PMID 11546643, 11827462, 14624363, 14770309, 14770310, 15659399 and 1 more]; SLC16A3 [PMID 7835905, 8476015, 9425115, 9508842, 9649795, 9786900 and 4 more]; SLC16A7 [PMID 7835905, 8476015, 9425115, 9508842, 9649795, 9786900 and 5 more]; SLC17A1 [PMID 8815811, 11546643, 12750889, 12759754, 12811560, 14770309 and 2 more]; SLC17A2 [PMID 8815811, 11546643, 12750889, 12759754, 12811560, 14770309 and 2 more]; SLC17A3 [PMID 8815811, 9878049, 10903140, 11546643, 12750889, 12759754 and 5 more]; SLC17A4 [PMID 8815811, 11546643, 12750889, 12759754, 12811560, 14770309 and 2 more]; SLC1A4 [PMID 11546643, 11824937, 14502423, 14530974, 14770309, 14770310 and 1 more]; SLC1A5 [PMID 11546643, 14530974, 14770309, 14770310, 18195088]; SLC20A1 [PMID 8815811, 11546643, 12750889, 12759754, 12811560, 14770309 and 2 more]; SLC22A5 [PMID 10747860, 10891391, 10930503, 11133652, 11325958, 12719981 and 2 more]; SLC23A1 [PMID 10471399, 10556483, 10556521, 10631088, 11546643, 14770309 and 3 more]; SLC24A2 [PMID 9478004, 10484410, 10662833, 11294880, 11546643, 12379639 and 4 more]; SLC24A3 [PMID 9478004, 10484410, 10662833, 11294880, 11546643, 12379639 and 4 more]; SLC25A11 [PMID 14598172, 14770309, 14770310]; SLC25A15 [PMID 14598172, 14770309, 14770310]; SLC25A2 [PMID 14598172, 14770309, 14770310]; SLC27A2 [PMID 10479480, 11546643, 12856180, 14770309, 14770310, 15522816 and 1 more]; SLC27A3 [PMID 9878842, 11546643, 12856180, 14770309, 14770310, 15522816 and 1 more]; SLC27A4 [PMID 9878842, 11546643, 12856180, 14770309, 14770310, 15522816 and 1 more]; SLC27A5 [PMID 10479480, 11546643, 12856180, 14770309, 14770310, 15522816 and 1 more]; SLC32A1 [PMID 12750892, 14770309, 14770310, 15383652]; SLC34A2 [PMID 8815811, 11546643, 12750889, 12759754, 12811560, 14770309 and 2 more]; SLC34A3 [PMID 8815811, 11546643, 12750889, 12759754, 12811560, 14770309 and 2 more]; SLC36A1 [PMID 11390972, 11546643, 11959859, 14770309, 14770310, 18195088].
SLC7A6 catalyses a step that precedes the step catalysed by SLC38A1 [PMID 1348489, 1376926, 7534987, 8954799, 10391915, 10747860 and 10 more]; SLC38A2 [PMID 1348489, 7534987, 8954799, 10747860, 10891391, 10930503 and 8 more]; SLC38A3 [PMID 10823827, 11546643, 12845534, 14770309, 14770310, 18195088]; SLC38A4 [PMID 1348489, 1376926, 7534987, 8954799, 10391915, 10747860 and 12 more]; SLC38A5 [PMID 10823827, 11546643, 12845534, 14770309, 14770310, 18195088]; SLC3A1 [PMID 8054986, 9878049, 10903140, 10958334, 11157794, 11318953 and 7 more]; SLC3A2 [PMID 200, 1348489, 1376926, 7534987, 8954799, 10391915 and 16 more]; SLC43A1 [PMID 11546643, 12930836, 14624363, 14770309, 14770310, 15659399 and 1 more]; SLC43A2 [PMID 11546643, 11827462, 12930836, 14624363, 14770309, 14770310 and 2 more]; SLC4A10 [PMID 11546643, 14722772, 14770309, 14770310, 18195088]; SLC4A7 [PMID 9235899, 9651366, 9878049, 10347222, 10362779, 10545938 and 12 more]; SLC4A8 [PMID 11546643, 14722772, 14770309, 14770310, 18195088]; SLC5A1 [PMID 1372904, 2490366, 7537337, 7789985, 8063771, 8559252 and 12 more]; SLC5A10 [PMID 1372904, 1415574, 7537337, 7789985, 8282810, 11133510 and 7 more]; SLC5A11 [PMID 1372904, 7537337, 7789985, 11546643, 12039040, 12133831 and 5 more]; SLC5A12 [PMID 1372904, 1415574, 7537337, 7789985, 8282810, 11133510 and 7 more]; SLC5A2 [PMID 1372904, 1415574, 7537337, 7789985, 8282810, 11133510 and 7 more]; SLC5A3 [PMID 1372904, 1415574, 2490366, 7537337, 7789985, 8063771 and 18 more]; SLC5A5 [PMID 1372904, 2490366, 7537337, 7789985, 8063771, 8559252 and 12 more]; SLC5A7 [PMID 11027560, 11068039, 11546643, 12675135, 14770309, 14770310 and 1 more]; SLC5A9 [PMID 1372904, 1415574, 7537337, 7789985, 8282810, 11133510 and 8 more]; SLC6A1 [PMID 11546643, 12719981, 14770309, 14770310, 18195088]; SLC6A11 [PMID 11546643, 12719981, 14770309, 14770310, 18195088]; SLC6A12 [PMID 11546643, 12719981, 14770309, 14770310, 18195088]; SLC6A13 [PMID 11546643, 12719981, 14770309, 14770310, 18195088].
SLC7A6 catalyses a step that precedes the step catalysed by SLC6A14 [PMID 1348489, 1376926, 7534987, 8954799, 10391915, 10747860 and 14 more]; SLC6A2 [PMID 11546643, 12719981, 14770309, 14770310, 18195088]; SLC6A20 [PMID 14770309, 14770310, 15632147, 18195088, 18400692, 19657969]; SLC6A3 [PMID 11546643, 12719981, 14770309, 14770310, 18195088]; SLC6A4 [PMID 11546643, 12719981, 14770309, 14770310, 18195088]; SLC6A5 [PMID 11546643, 12719981, 14770309, 14770310, 18195088]; SLC6A6 [PMID 8010975, 11546643, 12719981, 14770309, 14770310, 18195088]; SLC6A7 [PMID 11546643, 12719981, 14770309, 14770310, 18195088]; SLC6A8 [PMID 11546643, 12719981, 14770309, 14770310, 18195088]; SLC7A1 [PMID 1348489, 1376926, 7534987, 8954799, 10391915, 10747860 and 14 more]; SLC7A10 [PMID 10734121, 10863037, 11546643, 14770309, 14770310, 18195088]; SLC7A2 [PMID 1348489, 1376926, 7534987, 8954799, 10391915, 10747860 and 12 more]; SLC7A3 [PMID 1348489, 1376926, 7534987, 8954799, 10391915, 10747860 and 12 more]; SLC7A5 [PMID 11546643, 12634921, 14770309, 14770310, 18195088, 19035290]; SLC7A7 [PMID 11546643, 14770309, 14770310, 18195088]; SLC7A8 [PMID 200, 10574970, 10734121, 10863037, 11546643, 14770309 and 2 more]; SLC7A9 [PMID 8054986, 9878049, 10903140, 10958334, 11157794, 11318953 and 8 more]; SLC8A2 [PMID 2484986, 11546643, 12406570, 14770309, 14770310, 18195088]; SLC9A1 [PMID 2536298, 2581505, 7631746, 7759094, 8199403, 8595899 and 7 more]; SLC9A2 [PMID 2536298, 2581505, 7631746, 7759094, 8199403, 8595899 and 7 more]; SLC9A3 [PMID 2536298, 2581505, 7631746, 7759094, 8199403, 8595899 and 7 more]; SLC9A4 [PMID 2536298, 2581505, 7631746, 7759094, 8199403, 8595899 and 7 more]; SLC9A7 [PMID 9878049, 10903140, 11279194, 11546643, 11940519, 14770309 and 3 more]; SLC9A8 [PMID 9878049, 10903140, 11279194, 11546643, 14770309, 14770310 and 2 more]; SPTLC1 [PMID 14770309, 14770310].
SLC7A6 catalyses a step that precedes the step catalysed by SPTLC2 [PMID 14770309, 14770310]; SUOX [PMID 7515853, 11125020, 14770309, 14770310]; TDO2 [PMID 8666386, 14770309, 14770310]; TMEM91 [PMID 14770309, 14770310]; TPH1 [PMID 10727395, 12379098, 14770309, 14770310]; TPH2 [PMID 10727395, 12379098, 14770309, 14770310]; TPP1 [PMID 3293467, 4778946, 6746633, 7171621, 14770309, 14770310]; TPSAB1 [PMID 1800960, 14770309, 14770310]; TPSB2 [PMID 1800960, 14770309, 14770310]; TPSD1 [PMID 1800960, 14770309, 14770310]; TYR [PMID 5294951, 14770309, 14770310]; UEVLD [PMID 2440048, 11377399, 12739169, 15240094].
SLC7A6 controls transport of the chemical L-alanine [PMID 11546643, 14770309, 14770310, 18195088]; L-argininium(1+) [PMID 9878049, 10903140, 11546643, 14770309, 14770310, 18195088]; L-asparagine [PMID 14770309, 14770310]; L-citrulline [PMID 14770309, 14770310]; L-cysteine [PMID 14770309, 14770310]; L-glutamine [PMID 11546643, 14770309, 14770310, 18195088]; L-histidine [PMID 11546643, 14770309, 14770310, 18195088]; L-homoserine [PMID 14770309, 14770310]; L-isoleucine [PMID 14770309, 14770310]; L-leucine [PMID 11546643, 14770309, 14770310, 18195088]; L-lysinium(1+) [PMID 14770309, 14770310]; L-methionine [PMID 11546643, 14770309, 14770310, 18195088]; L-phenylalanine [PMID 11546643, 14770309, 14770310, 18195088]; L-proline [PMID 14770309, 14770310]; L-serine [PMID 14770309, 14770310]; L-threonine [PMID 14770309, 14770310]; L-tryptophan [PMID 14770309, 14770310]; L-tyrosine [PMID 14770309, 14770310]; L-valine [PMID 14770309, 14770310]; Sodium [PMID 11546643, 14770309, 14770310, 18195088]; acetoacetate [PMID 12739169]; glycine [PMID 14770309, 14770310]; ornithine [PMID 14770309, 14770310]; pyruvate [PMID 12739169]; zinc(2+) [PMID 14530970].
SLC7A6 is in a complex with SLC3A2 [PMID 10903140, 11311135, 14681455, 23940088, 36830670].